EC 2.1.1.241: 2,4,7-trihydroxy-1,4-benzoxazin-3-one-glucoside 7-O-methyltransferase

Reaction catalysed:
- TRIBOA beta-D-glucoside + S-adenosyl-L-methionine = DIMBOA beta-D-glucoside + S-adenosyl-L-homocysteine + H(+)
Other names: OMT BX7
Comments:
- The enzyme is involved in the biosynthesis of the protective and allelophatic benzoxazinoid DIMBOA ((2R)-4-hydroxy-7-methoxy-3-oxo-3,4-dihydro-2H-1,4-benzoxazin) in some plants, most commonly from the family of Poacea (grasses).
Class: Transferases (EC 2.-.-.-) > Transferring one-carbon groups (EC 2.1.-.-) > Methyltransferases (EC 2.1.1.-)
Rhea reactions: TRIBOA beta-D-glucoside + S-adenosyl-L-methionine = DIMBOA beta-D-glucoside + S-adenosyl-L-homocysteine + H(+) (RHEA:32099)

Swiss-Prot proteins (1 in 1 organisms):
- Zea mays (Maize): BX7 (B1P123)
